Organism: Arabidopsis thaliana
Source: PlantGSEA

Genes (78):
- ABCF5 (general control non-repressible 5)
- AGY1 (Albino or Glassy Yellow 1)
- ALDH11A3 (aldehyde dehydrogenase 11A3)
- AT1G21350 (Thioredoxin superfamily protein)
- AT1G22430 (GroES-like zinc-binding dehydrogenase family protein)
- AT1G30240 (proline-, glutamic acid/leucine-rich protein)
- AT1G33811 (GDSL-like Lipase/Acylhydrolase superfamily protein)
- AT1G44000 (STAY-GREEN-like protein)
- AT1G49380 (cytochrome c biogenesis protein family)
- AT1G60770 (Tetratricopeptide repeat (TPR)-like superfamily protein)
- AT1G62780 (dimethylallyl, adenosine tRNA methylthiotransferase)
- AT1G66330 (senescence-associated family protein)
- AT2G21340 (MATE efflux family protein)
- AT2G21385 (uncharacterized protein)
- AT2G28605 (Photosystem II reaction center PsbP family protein)
- AT2G29360 (NAD(P)-binding Rossmann-fold superfamily protein)
- AT2G33180 (uncharacterized protein)
- AT2G34620 (Mitochondrial transcription termination factor family protein)
- AT2G35410 (RNA-binding (RRM/RBD/RNP motifs) family protein)
- AT3G54500 (agglutinin-like protein)
- AT4G17520 (Hyaluronan / mRNA binding family)
- AT4G17810 (C2H2 and C2HC zinc fingers superfamily protein)
- AT4G24830 (arginosuccinate synthase family)
- AT4G24930 (thylakoid lumenal 17.9 kDa protein, chloroplast)
- AT4G31210 (DNA topoisomerase, type IA, core)
- AT4G31790 (Tetrapyrrole (Corrin/Porphyrin) Methylase)
- AT4G34290 (SWIB/MDM2 domain superfamily protein)
- AT5G06980 (uncharacterized protein)
- AT5G11480 (P-loop containing nucleoside triphosphate hydrolases superfamily protein)
- AT5G13410 (FKBP-like peptidyl-prolyl cis-trans isomerase family protein)
- AT5G15810 (tRNA (guanine(26)-N(2))-dimethyltransferase)
- AT5G26710 (Glutamyl/glutaminyl-tRNA synthetase, class Ic)
- AT5G28750 (Bacterial sec-independent translocation protein mttA/Hcf106)
- AT5G38720 (ribosomal RNA-processing 7 protein)
- AT5G48220 (Aldolase-type TIM barrel family protein)
- AT5G48490 (Bifunctional inhibitor/lipid-transfer protein/seed storage 2S albumin superfamily protein)
- AT5G59250 (Major facilitator superfamily protein)
- AT5G61670 (orange protein)
- AT5G64420 (DNA polymerase V family)
- ATH13 (ABC2 homolog 13)
- ATS1
- CEST (death domain associated protein)
- CHUP1 (Hydroxyproline-rich glycoprotein family protein)
- CP5 (Polyketide cyclase/dehydrase and lipid transport superfamily protein)
- Cpn60beta4 (TCP-1/cpn60 chaperonin family protein)
- CR88 (Chaperone protein htpG family protein)
- CYP97A3 (cytochrome P450, family 97, subfamily A, polypeptide 3)
- DEG2 (DEGP protease 2)
- DEG5 (DEGP protease 5)
- EDA14 (embryo sac development arrest 14)
- EMB2762 (CCAAT-binding factor)
- ENH1 (rubredoxin family protein)
- FBA5 (Aldolase superfamily protein)
- GSR 1 (uncharacterized protein)
- GSTL2 (glutathione transferase lambda 2)
- HCF106 (Bacterial sec-independent translocation protein mttA/Hcf106)
- HCF107 (high chlorophyll fluorescent 107)
- HDR (4-hydroxy-3-methylbut-2-enyl diphosphate reductase)
- HDS (4-hydroxy-3-methylbut-2-enyl diphosphate synthase)
- HSP60-2 (heat shock protein 60-2)
- IMPL1 (myo-inositol monophosphatase like 1)
- JAC1 (J-domain protein required for chloroplast accumulation response 1)
- LSMT-L (Rubisco methyltransferase family protein)
- LUT1 (Cytochrome P450 superfamily protein)
- LUT2 (Lycopene beta/epsilon cyclase protein)
- NARA5 (pfkB-like carbohydrate kinase family protein)
- NFD3 (Ribosomal L18p/L5e family protein)
- PAM68 (PAM68-like protein (DUF3464))
- PGR3 (proton gradient regulation 3)
- PHOT1 (phototropin 1)
- PKS2 (phytochrome kinase substrate 2)
- PYRB (PYRIMIDINE B)
- RPL3P (ribosomal protein L3 plastid)
- SCY1 (SECY homolog 1)
- STN8 (Protein kinase superfamily protein)
- TIFY8 (TIFY domain protein 8)
- TPR3
- YLMG1-1 (YGGT family protein)

Set: ATIAS_0.3NETWORK_CLUSTER_17
Enriched GO terms: plastid; isoprenoid biosynthesis; carotenoid biosynthesis  from  Atias et al. BMC Syst Biol. 2009; 3: 86
Collection: other
